Caption: Different utilization strategies of inorganic nitrogen (N) source for the maintenance of ATP production caused by the difference in the O2 supply ability in wetland plants under O2-deficient condition. NAD(P)H produced mainly during glycolysis, lipid breakdown, and photosynthesis is oxidized to NAD(P)+ by the following two pathways competing for the oxidation, assimilation, and catabolic reduction of NO3−: NO2−-driven ATP production (A) or fermentation (B). The oxidation of NAD(P)H is shown by red letters and arrows. (A) As the species with high O2 supply ability can accelerate nitrification in their rhizosphere by high radial O2 loss (ROL) from the roots, they can utilize NO2− produced from NO3− by hypoxia-induced nitrate reductase (NR) as the electron acceptor in the mitochondrial electron transport chain (mETC) instead of O2. NO2−-driven ATP production enables NAD(P)H oxidation for regulating glycolysis, avoiding cytosolic anoxia, and anaerobic ATP synthesis, which is in the same order as that in the ATP through fermentation during hypoxia. Moreover, species with high potential for NR can oxidize NAD(P)H for N assimilation, and these species can acquire a large amount of N and productivity by the “synergistic effect of NH4+ and NO3−”. (B) The species with low O2 supply ability specializing in the assimilation of NH4+ that dominates the anaerobic soil may oxidize NAD(P)H through fermentation. NAD(P)H levels in the A and B pathway are regulated by glycolysis with pyrophosphate (PPi) utilization by PPi-dependent phosphofructokinase (PFK-PPi) and pyruvate phosphate dikinase (PPDK) instead of ATP and metabolisms of major amino acids such as the alanine, glutamate, 2-oxoglutarate, and γ-aminobutyric acid (GABA). Thus, in wetland plants, A and B pathways function as the N utilization strategy in maintaining the ATP production under anaerobic conditions. Abbreviations are as follows: ADH, alcohol dehydrogenase; AOX, alternative oxidase; bc1, cytochrome bc1; Class 1 Hb, class 1 hemoglobin; COX, cytochrome c oxidase; Cyt c, cytochrome c; GS, glutamine synthetase; GOGAT, glutamine oxoglutarate aminotransferase; GDH, glutamate dehydrogenase; IM, inner membrane; LDH, lactate dehydrogenase; NDs, mitochondrial NAD(P)H dehydrogenases; NiR, nitrite reductase; OM; outer membrane; PDC, pyruvate decarboxylase; TCA, tricarboxylic acid; UQH2, ubiquinol, I–V; mitochondrial complexes I–V
Paper: Tolerant mechanisms to O2 deficiency under submergence conditions in plants. Motoka Nakamura, et al. J Plant Res. 2020;133(3):343-371. PMC7214491, F3
Pathway figure: Different utilization strategies of inorganic nitrogen (N) source for the maintenance of ATP production caused by the difference in the O2 supply ability in wetland plants under O2-deficient condition
